CXCL5: pathway-derived functional interactions
Reactome functional interaction network. Organism: Homo sapiens.

- CXCL5 is acted on by [expression control] NFKB1, TFAP2A.
- CXCL5 is functionally linked, without direction, to [same complex, shared input] CXCR2, GNAI1, GNAI2, GNAI3, GNAT3, GNB1, GNG2.
- CXCL5 is inhibited by (-) [inhibition] GPSM1, GPSM3.